(+)-eremophilene synthase
Rhea reaction RHEA:52804

Enzyme classification: EC 4.2.3.164, (+)-eremophilene synthase
Equation: (2E,6E)-farnesyl diphosphate = (+)-eremophilene + diphosphate
Left side:
- (2E,6E)-farnesyl diphosphate [2-trans,6-trans-farnesyl diphosphate(3−)]: CHEBI:175763; formula C15H25O7P2, charge -3; SMILES CC(C)=CCC/C(C)=C/CC/C(C)=C/COP(=O)([O-])OP(=O)([O-])[O-]
Right side:
- (+)-eremophilene: CHEBI:137562; formula C15H24, charge 0; SMILES C=C(C)[C@H]1CCC2=CCC[C@@H](C)[C@]2(C)C1
- diphosphate [diphosphate(3−)]: CHEBI:33019; formula HO7P2, charge -3; SMILES O=P([O-])([O-])OP(=O)([O-])O
Reaction SMILES (left to right): CC(C)=CCC/C(C)=C/CC/C(C)=C/COP(=O)([O-])OP(=O)([O-])[O-]>>C=C(C)[C@H]1CCC2=CCC[C@@H](C)[C@]2(C)C1.O=P([O-])([O-])OP(=O)([O-])O
Status: approved, chemically balanced.
Cross-references: MetaCyc RXN-18791; KEGG R11829

Enzymes curated in Swiss-Prot (2 proteins, 2 organisms):
- Gibberella fujikuroi (strain CBS 195.34 / IMI 58289 / NRRL A-6831) (Bakanae and foot rot disease fungus) (Fusarium fujikuroi): STC3, (+)-eremophilene synthase (S0DX56; experimental; PMID:27294564)
- Sorangium cellulosum (strain So ce56) (Polyangium cellulosum (strain So ce56)): geoA, (+)-eremophilene synthase (A9FZ87; experimental; PMID:25504914)

Literature: PMID:25504914, PMID:27294564
